Organism: Homo sapiens
Category: Metabolite Pathway / Drug Action

Description:
Rosuvastatin, sold as Crestor, Rosulip and Zuvamor, belongs to the class of drugs known as statins. It is taken orally to inhibit the endogenous production of cholesterol in the liver. Statins do this by inhibiting the enzyme 3-hydroxy-3-methylglutaryl-coenzyme A (HMG-CoA) reductase. This enzyme is typically responsible for the conversion of HMG-CoA to mevalonic acid, the third and rate-limiting step of cholesterol, LDL and VLDL synthesis. Rosuvastatin has a similar structure to 3-hydroxy-3-methylglutaryl-CoA, and acts to competitively inhibit the action of HMG-CoA reductase. Statins such as rosuvastatin are used to lower the risk of cardiovascular disease due to higher than normal levels of LDL ad VLDL, which are sometimes known as bad cholesterol. Cardiovascular disease can include heart attacks, angina, strokes and artery disease, and LDL and VLDL levels are a risk factor for its development. Because rosuvastatin is not highly metabolized by Cytochrome P450 enzymes and is taken up quickly due to its hydrophilicity, it has less drug interactions than other statins. It is also the most potent statin, meaning a smaller dose is required. However, it does not prevent CVD any better than other statins.

Reactions and transport:
1. 2 Acetyl-CoA <=> Acetoacetyl-CoA + Coenzyme A; enzyme: Acetyl-CoA acetyltransferase, cytosolic (ACAT2); EC 2.3.1.9; in Cytoplasm
2. Water + Acetoacetyl-CoA + Acetyl-CoA => 3-Hydroxy-3-methylglutaryl-CoA + Coenzyme A; in Cytoplasm
3. 3-Hydroxy-3-methylglutaryl-CoA + NADPH => NADP + Mevalonic acid + Coenzyme A; enzyme: 3-hydroxy-3-methylglutaryl-coenzyme A reductase (HMGCR); EC 1.1.1.34; in Endoplasmic Reticulum
4. Adenosine triphosphate + Mevalonic acid => Mevalonic acid-5P + Adenosine diphosphate; enzyme: Mevalonate kinase (MVK); EC 2.7.1.36; in Cytoplasm
5. Adenosine triphosphate + Mevalonic acid-5P => (S)-5-Diphosphomevalonic acid + Adenosine diphosphate; enzyme: Phosphomevalonate kinase (PMVK); EC 2.7.4.2; in Peroxisome
6. Adenosine triphosphate + (S)-5-Diphosphomevalonic acid => Carbon dioxide + Isopentenyl pyrophosphate + Adenosine diphosphate + Phosphate; enzyme: Diphosphomevalonate decarboxylase (MVD); EC 4.1.1.33; in Cytoplasm
7. Isopentenyl pyrophosphate <=> Dimethylallylpyrophosphate; enzyme: Isopentenyl-diphosphate Delta-isomerase 1 (IDI1); EC 5.3.3.2; in Peroxisome
8. Dimethylallylpyrophosphate + Isopentenyl pyrophosphate => Geranyl-PP + Pyrophosphate; enzyme: Farnesyl pyrophosphate synthase (FDPS), Geranylgeranyl pyrophosphate synthase (GGPS1); in Cytoplasm
9. Isopentenyl pyrophosphate + Geranyl-PP => Farnesyl pyrophosphate + Pyrophosphate; enzyme: Geranylgeranyl pyrophosphate synthase (GGPS1), Farnesyl pyrophosphate synthase (FDPS); in Cytoplasm
10. 2 Farnesyl pyrophosphate + NADPH => Squalene + 2 Pyrophosphate + NADP; enzyme: Squalene synthase (FDFT1); EC 2.5.1.21; in Endoplasmic Reticulum Membrane
11. Oxygen + Squalene + NADPH => Water + (S)-2,3-Epoxysqualene + NADP; enzyme: Squalene monooxygenase (SQLE); EC 1.14.13.132; in Endoplasmic Reticulum Membrane
12. (S)-2,3-Epoxysqualene => Lanosterol; enzyme: Lanosterol synthase (LSS); EC 5.4.99.7; in Cytoplasm
13. Lanosterol + NADPH <=> 24,25-Dihydrolanosterol + NADP; enzyme: Delta(24)-sterol reductase (DHCR24); EC 1.3.1.72; in Endoplasmic Reticulum Membrane
14. Lanosterol + 3 Oxygen + 3 NADPH => 4 Water + Formic acid + 4,4-Dimethylcholesta-8,14,24-trienol + 3 NADP; enzyme: Lanosterol 14-alpha demethylase (CYP51A1); EC 1.14.13.70; in Endoplasmic Reticulum Membrane
15. NADPH + 4,4-Dimethylcholesta-8,14,24-trienol => 4,4-Dimethyl-5a-cholesta-8,24-dien-3-b-ol + NADP; enzyme: Delta(14)-sterol reductase (TM7SF2); EC 1.3.1.70; in Endoplasmic Reticulum Membrane
16. 4,4-Dimethyl-5a-cholesta-8,24-dien-3-b-ol + 3 Oxygen + 3 NADPH => 4 Water + 4a-Methylzymosterol-4-carboxylic acid + 3 NADP; enzyme: Methylsterol monooxygenase 1 (MSMO1); EC 1.14.13.72; in Endoplasmic Reticulum Membrane
17. 4a-Methylzymosterol-4-carboxylic acid + NADP => Carbon dioxide + NADPH + 3-Keto-4-methylzymosterol; enzyme: Sterol-4-alpha-carboxylate 3-dehydrogenase, decarboxylating (NSDHL); EC 1.1.1.170; in Endoplasmic Reticulum Membrane
18. NADPH + 3-Keto-4-methylzymosterol => 4a-Methylzymosterol + NADP; enzyme: 3-keto-steroid reductase (HSD17B7); in Endoplasmic Reticulum Membrane
19. 4a-Methylzymosterol => Zymosterol intermediate 2; spontaneous; in Cytoplasm
20. Zymosterol intermediate 2 + NADPH => 5a-Cholest-8-en-3b-ol + NADP; enzyme: Delta(24)-sterol reductase (DHCR24); EC 1.3.1.72; in Endoplasmic Reticulum Membrane
21. Zymosterol intermediate 2 => 5a-Cholesta-7,24-dien-3b-ol; enzyme: 3-beta-hydroxysteroid-Delta(8),Delta(7)-isomerase (EBP); EC 5.3.3.5; in Endoplasmic Reticulum Membrane
22. 5a-Cholesta-7,24-dien-3b-ol + NADPH <=> Lathosterol + NADP; enzyme: Delta(24)-sterol reductase (DHCR24); EC 1.3.1.72; in Endoplasmic Reticulum Membrane
23. Oxygen + Lathosterol + NADPH <=> 2 Water + 7-Dehydrocholesterol + NADP; enzyme: Lathosterol oxidase (SC5D); EC 1.14.21.6; in Endoplasmic Reticulum Membrane
24. 7-Dehydrocholesterol => Vitamin D3; spontaneous; in Cytoplasm
25. 7-Dehydrocholesterol => 8-Dehydrocholesterol; spontaneous; in Cytoplasm
26. NADPH + 7-Dehydrocholesterol => Cholesterol + NADP; enzyme: 3-beta-hydroxysteroid-Delta(8),Delta(7)-isomerase (EBP); EC 5.3.3.5; in Endoplasmic Reticulum Membrane
27. Cholesterol + Fatty acid => Water + Cholesterol Ester; enzyme: Sterol O-acyltransferase 1 (SOAT1) in Peroxisome, Lysosomal acid lipase/cholesteryl ester hydrolase (LIPA); EC 3.1.1.13; in Lysosome
28. Lathosterol => 5a-Cholest-8-en-3b-ol; enzyme: 3-beta-hydroxysteroid-Delta(8),Delta(7)-isomerase (EBP); EC 5.3.3.5; in Endoplasmic Reticulum Membrane
29. 5a-Cholesta-7,24-dien-3b-ol => 7-Dehydrodesmosterol; in Cytoplasm
30. 7-Dehydrodesmosterol + NADPH <=> 7-Dehydrocholesterol + NADP; enzyme: Delta(24)-sterol reductase (DHCR24); EC 1.3.1.72; in Endoplasmic Reticulum Membrane
31. 7-Dehydrodesmosterol => Desmosterol; in Cytoplasm
32. Desmosterol + NADPH <=> Cholesterol + NADP; enzyme: Delta(24)-sterol reductase (DHCR24); EC 1.3.1.72; in Endoplasmic Reticulum Membrane
33. 4,4-Dimethyl-5a-cholesta-8,24-dien-3-b-ol + NADPH => 4,4-Dimethyl-5a-cholesta-8-en-3b-ol + NADP; enzyme: Delta(24)-sterol reductase (DHCR24); EC 1.3.1.72; in Endoplasmic Reticulum Membrane

Regulation:
Rosuvastatin inhibits (-) 3-Hydroxy-3-methylglutaryl-coenzyme A reductase

Linked pathways:
Butyrate Metabolism (SMP0000073) via Acetoacetyl-CoA; Valine, Leucine, and Isoleucine Degradation (SMP0000032) via Acetyl-CoA; Bile Acid Biosynthesis (SMP0000035) via Cholesterol; Fatty Acid Metabolism (SMP0000051) via Acetyl-CoA; Tryptophan Metabolism (SMP0000063) via Acetyl-CoA; Pyruvate Metabolism (SMP0000060) via Acetoacetyl-CoA, Acetyl-CoA; Steroidogenesis (SMP0000130) via Cholesterol

Proteins:
Squalene monooxygenase (SQLE, Q14534); Lysosomal acid lipase/cholesteryl ester hydrolase (LIPA, P38571); Sterol O-acyltransferase 1 (SOAT1, P35610); Acetyl-CoA acetyltransferase, cytosolic (ACAT2, Q9BWD1); Lanosterol 14-alpha demethylase (CYP51A1, Q16850); Sterol-4-alpha-carboxylate 3-dehydrogenase, decarboxylating (NSDHL, Q15738); Squalene synthase (FDFT1, P37268); Methylsterol monooxygenase 1 (MSMO1, Q15800); Delta(14)-sterol reductase (TM7SF2, O76062); Lathosterol oxidase (SC5D, O75845); Lanosterol synthase (LSS, P48449); 3-keto-steroid reductase (HSD17B7, P56937); Farnesyl pyrophosphate synthase (FDPS, P14324); Geranylgeranyl pyrophosphate synthase (GGPS1, O95749); Mevalonate kinase (MVK, Q03426); Isopentenyl-diphosphate Delta-isomerase 1 (IDI1, Q13907); 3-beta-hydroxysteroid-Delta(8),Delta(7)-isomerase (EBP, Q15125); Delta(24)-sterol reductase (DHCR24, Q15392); Phosphomevalonate kinase (PMVK, Q15126); Diphosphomevalonate decarboxylase (MVD, P53602); 3-hydroxy-3-methylglutaryl-coenzyme A reductase (HMGCR, P04035)

Metabolites:
(S)-2,3-Epoxysqualene; (S)-5-Diphosphomevalonic acid; 24,25-Dihydrolanosterol; 3-Hydroxy-3-methylglutaryl-CoA; 3-Keto-4-methylzymosterol; 4,4-Dimethyl-5a-cholesta-8,24-dien-3-b-ol; 4,4-Dimethyl-5a-cholesta-8-en-3b-ol; 4,4-Dimethylcholesta-8,14,24-trienol; 4a-Methylzymosterol; 4a-Methylzymosterol-4-carboxylic acid; 5a-Cholest-8-en-3b-ol; 5a-Cholesta-7,24-dien-3b-ol; 7-Dehydrocholesterol; 7-Dehydrodesmosterol; 8-Dehydrocholesterol; Acetoacetyl-CoA; Acetyl-CoA; Adenosine diphosphate; Adenosine triphosphate; Carbon dioxide; Cholesterol; Cholesterol Ester; Coenzyme A; Desmosterol; Dimethylallylpyrophosphate; Farnesyl pyrophosphate; Fatty acid; Formic acid; Geranyl-PP; Isopentenyl pyrophosphate; Lanosterol; Lathosterol; Mevalonic acid; Mevalonic acid-5P; NADP; NADPH; Oxygen; Phosphate; Pyrophosphate; Rosuvastatin; Squalene; Vitamin D3; Water; Zymosterol intermediate 2

References:
PMID 12590887, PMID 22989091, PMID 2991281, PMID 14702039, PMID 7911016, PMID 14574404, PMID 1358203

Pathway: Rosuvastatin Action Pathway (SMP0000092, PW000134)